Relations of Homo sapiens SOX8 in Comparative Toxicogenomics Database, through Pathway Commons
Pathway Commons computed the links between genes from records about chemicals. Many just mean that two genes share a chemical or a treatment in the cited papers.

SOX8 has its expression controlled by NOG [PMID 27188386].
SOX8 is affected by 17beta-estradiol [PMID 31614463]; 2-palmitoylglycerol [PMID 37199045]; Copper [PMID 24690739]; FR900359 [PMID 37730182]; N(alpha)-methyl-L-tryptophan [PMID 31054353]; N-methyl-4-phenylpyridinium [PMID 24810058, 28801915]; Resveratrol [PMID 23557933]; Silver [PMID 26014281, 26551752]; Zinc deficiency [PMID 18593933]; acrylamide [PMID 32763439]; aldehyde [PMID 25014914]; all-trans-retinoic acid [PMID 21934132]; atrazine [PMID 22378314]; belinostat [PMID 26272509, 27188386]; benzo[a]pyrene [PMID 27901495]; bis(2-ethylhexyl) phthalate [PMID 31163220]; butanal [PMID 26079696]; camptothecin [PMID 30720231]; cisplatin [PMID 27392435]; copper(II) oxide [PMID 22077320]; copper(II) sulfate [PMID 19549813]; cyclosporin A [PMID 25562108]; dinophysistoxin 1 [PMID 28939011]; disulfiram [PMID 24690739]; dorsomorphin [PMID 27188386].
SOX8 is affected by entinostat [PMID 26272509, 27188386]; folic acid [PMID 21867686, 25629700]; hydrogen peroxide [PMID 20044591]; methylmercury chloride [PMID 23179753, 27188386, 28001369]; nickel atom [PMID 25583101]; niclosamide [PMID 36318118]; panobinostat [PMID 26272509, 27188386]; pentanal [PMID 26079696]; phenylmercury acetate [PMID 26272509, 27188386]; propanal [PMID 26079696]; rotenone [PMID 29955902]; silicon dioxide [PMID 25895662]; sunitinib [PMID 31533062]; thimerosal [PMID 27188386]; trichostatin A [PMID 24935251, 26272509, 27188386]; urethane [PMID 28818685]; valproic acid [PMID 17292431, 24383497, 24935251, 25979313, 26272509, 27188386 and 1 more]; vorinostat [PMID 26272509, 27188386].